Complex: High-throughput cluster 392
Organism: Saccharomyces cerevisiae S288C
Source: YHTP2008, clusters from affinity purification and mass spectrometry

Subunits:
1. CIN8
2. ZWF1